Uterine adenocarcinoma (endometrioid adenocarcinoma Type I)
Key event 2154, AOP-Wiki

Level of organisation: Organ
Upstream events: Genomic instability
Taxa (evidence): mammals
Sex: Female

Part of:
- Activation of uterine estrogen receptor-alfa leading to endometrial adenocarcinoma, via epigenetic modulation (AOP 503, as adverse outcome)

How it works:
Uterine adenocarcinoma or endometrial cancer (UA) is a common gynecological malignancy characterized by the transformation of cells of the endometrium, the inner epithelial lining of the uterus that consists of a layer of columnar luminal epithelium and tubular glands supported by a fibrovascular stroma. Generally, uterine adenocarcinoma begins as intraepithelial lesions that are quite invasive, leading to full invasive cancers involving the endometrial stroma. Subsequently a deeper penetration may occur in the myometrium leading to the engagement of lymphatic capillaries that spread the cancer to regional lymph nodes. Differently from high grade uterine adenocarcinoma that often metastasize, low-grade uterine adenocarcinoma tends to stay confined to the uterus, and this is important for the favorable prognosis (Ellenson et al., 2015; Mahdy et al., 2022).
About 90% of cases of uterine adenocarcinoma are sporadic and present morphological variants that can be summarized in two main types: type I (endometrioid adenocarcinoma) and type II (serous or clear cell adenocarcinoma) uterine adenocarcinomas (Bokham et al., 1983; Ryan et al., 2005).
Type I uterine adenocarcinoma are estrogen-related carcinomas that occur in pre- and post-menopausal women. They are frequently preceded by hyperplasia and usually have a good prognosis [Ryan et al., 2005; Creasman et al., 2006]. Endometrial hyperplasia is defined as an increased proliferation of endometrial glands relative to the stroma leading to an augmented ratio between gland and stroma when compared with the normal proliferative endometrium (Amant et al., 2005; Beral et al., 2005; Ellenson et al., 2015; Ottolina et al., 2015). Endometrial hyperplasia and endometrioid adenocarcinoma are associated with prolonged estrogenic stimulation of the endometrium, which may be caused by:
Anovulation and nulliparity, which have been associated with elevated risk for endometrial cancers (Yang et al., 2015);
Early menarche and late menopause, which can increase the time of exposure to endogenous estrogens, enhancing the risk for endometrial cancer (Kitson et al., 2017);
Obesity (peripheral conversion of androgens to estrogens) and hyperinsulinemia, a common factor associated with insulin-resistant type II diabetes, which lower the levels of SHBG (sex hormone binding globulin) resulting in higher blood levels of free estrogen (Setiawan et al., 2013; Ellenson et al., 2015);
Polycystic ovary syndrome and hypertrophic Leydig cells (characterized by an excessive functionality), which cause the production of androgen precursors which are converted to estrogens in adipose tissues (Papaioannou et al., 2010);
Estrogen replacement therapy (Ellenson et al., 2015).
Type II uterine adenocarcinoma differentiates from Type I since occur mainly in post-menopausal women; are not related to an excess of endogenous or exogenous estrogens and are usually not preceded by hyperplasia (Ryan et al., 2005).
Most common species used as model to study EC are rodents. Although some differences in gross anatomy of the female reproductive tract and reproductive cycle between humans and rodents exists, there are also common features that make this model biologically relevant to be representative of pathways relevant for EC in humans (Koebele and Bimonte, 2016; Treuting, 2017). Rodents have an estrous cycle occurring more frequently than humans (every 4-5 days against 28 days, respectively) and organized through four different phases (metestrus, diestrus, proestrus/ovulation and estrus rather than three (follicular, periovulatory/ovulation and luteal phase). Nevertheless, hormones and their fluctuation ruling the reproductive stage are to a certain extent similar in the way that the increased of 17b-estradiol levels preceding ovulation is followed by its decrease and concomitant progesterone rise (Koebele and Bimonte, 2016). Similar to humans, rodents experience age-related dysregulation of this cycle. Interpretation of reproductive aging in rodents is complicated by differences in age of cycle cessation, sequence of states in the transition period to anestrous (irregular cycle, persistent estrus, repeated pseudopregnancy) and consequent endocrine status in dependence on rats and mice strain (vom Saal et al., 1994; Koebele and Bimonte, 2016). Nevertheless, in rodents as in humans, aging involves progressive ovarian hormonal imbalance involving both 17b-estradiol and progesterone levels. As such, some strain of rodents (eg. Donryu rat) appear to develop uterine adenocarcinomas with features similar to EC in humans, occurring on a background of hyperplasia and elevation of 17b-estradiol

How it is measured or detected:
Animal models
OECD (2018), Test No. 451: Carcinogenicity Studies, OECD Guidelines for the Testing of Chemicals
Morphometric examination of the number of uterine gland profiles in representative transverse histological sections stained with the periodic acid-Schiff (PAS) procedure. Tumors are classified as adenocarcinomas of the uterus if derive from glandular endometrium and were invasive of the myometrium, the peritoneal cavity or beyond (Carthew et al. 2000).
Human histological classification
The International federation of Gynecology and Obstetrics (FIGO) 3-Grade Assessment of the Glandular Component, identifies three grades of endometrial cancer: Grade 1 is well differentiated, composed almost entirely of well-formed glands, and presents less than or equal to 5% solid non-squamous growth pattern; Grade 2 is moderately differentiated and characterized by 6%-50% solid non-squamous growth pattern; Grade 3 which is poorly differentiated and has more than 50% solid non-squamous growth pattern (Creasman et al., 2006; Ellenson et al., 2015);
Binary System: Type I endometrial cancer is usually a low-grade endometrioid carcinoma (it represents 80%-90% of all endometrioid carcinomas) (Ellenson et al., 2015; Mahdy et al., 2022) and is characterized by less than 50% myometrium invasion, absence of nuclear atypia and have a more favorable prognosis. Low-grade endometrioid carcinomas with more than 50% of myometrium invasion and high-grade endometrial cancer have poorer prognosis, presenting higher proportions of metastases and post-treatment recurrences (Creasman et al., 2006), resulting with only 46% 5-year survival rates (Lax et al., 2000).
There is no precise screening method for early detection of endometrial carcinomas. American Cancer Society guidelines emphasize the importance of reporting unexpected bleedings to their physician (Smith et al., 2002).
Transvaginal ultrasound may be a potential mean of early detection of endometrial carcinomas, but this measurement alone is not sufficient to define endometrial pathology. Saline infusion sonography and Color Doppler sonography were used to differentiate between endometrial cancer, endometrial hyperplasia, endometriosis, myoma or tamoxifen induced endometrial thickness (Achiron et al., 1995; Widrich et al., 1996). Other methods like magnetic resonance imaging, positron emission tomography or intraoperative ultrasound or three-dimensional sonography are not indicated for diagnosis but may be useful to gain information about the invasion depth of the myometrium or lymphatic metastases (Brosens et al., 1995; Teefey et al., 1996; Bonilla et al., 1997).

Taxonomic applicability:
Uterine endometrioid adenocarcinoma is a progressive age-related human cancer disease defined by a multifactorial pathogenesis implicating both environmental and genetic factors. The application of this AOP is restricted to females and mammals.

References:
Achiron, R., Lipitz, S., Sivan, E., Goldenberg, M., & Mashiach, S. (1995). Sonohysterography for ultrasonographic evaluation of tamoxifen-associated cystic thickened endometrium. Journal of ultrasound in medicine : official journal of the American Institute of Ultrasound in Medicine, 14(9), 685–688. https://doi.org/10.7863/jum.1995.14.9.685
Amant, F., Moerman, P., Neven, P., Timmerman, D., Van Limbergen, E., & Vergote, I. (2005). Endometrial cancer. Lancet (London, England), 366(9484), 491–505. https://doi.org/10.1016/S0140-6736(05)67063-8
Beral, V., Bull, D., Reeves, G., & Million Women Study Collaborators (2005). Endometrial cancer and hormone-replacement therapy in the Million Women Study. Lancet (London, England), 365(9470), 1543–1551. https://doi.org/10.1016/S0140-6736(05)66455-0
Bokhman J. V. (1983). Two pathogenetic types of endometrial carcinoma. Gynecologic oncology, 15(1), 10–17. https://doi.org/10.1016/0090-8258(83)90111-7
Bonilla-Musoles, F., Raga, F., Osborne, N. G., Blanes, J., & Coelho, F. (1997). Three-dimensional hysterosonography for the study of endometrial tumors: comparison with conventional transvaginal sonography, hysterosalpingography, and hysteroscopy. Gynecologic oncology, 65(2), 245–252. https://doi.org/10.1006/gyno.1997.4678
Brosens, J. J., de Souza, N. M., & Barker, F. G. (1995). Uterine junctional zone: function and disease. Lancet (London, England), 346(8974), 558–560. https://doi.org/10.1016/s0140-6736(95)91387-4
Carthew P, Edwards RE, Nolan BM, Martin EA, Heydon RT, White IN, Tucker MJ. Tamoxifen induces endometrial and vaginal cancer in rats in the absence of endometrial hyperplasia. Carcinogenesis. 2000 Apr;21(4):793-7. doi: 10.1093/carcin/21.4.793. PMID: 10753217.
Creasman, W. T., Odicino, F., Maisonneuve, P., Quinn, M. A., Beller, U., Benedet, J. L., Heintz, A., Ngan, H., & Pecorelli, S. (2006). Carcinoma of the Corpus Uteri. International journal of gynaecology and obstetrics: the official organ of the International Federation of Gynaecology and Obstetrics, 95 Suppl 1, S105–S143. https://doi.org/10.1016/S0020-7292(06)60031-3
Ellenson L.H., Pirog E.C. In: Robbins and Cotran Pathologic Basis of Disease. 9th ed. Kumar V., Abbas A.K., Aster J.C., editors. Elsevier/Saunders; 2015. The female genital tract; pp. 992-1022
Kitson, S. J., Evans, D. G., & Crosbie, E. J. (2017). Identifying High-Risk Women for Endometrial Cancer Prevention Strategies: Proposal of an Endometrial Cancer Risk Prediction Model. Cancer prevention research (Philadelphia, Pa.), 10(1), 1–13. https://doi.org/10.1158/1940-6207.CAPR-16-0224
Lax, S. F., Kurman, R. J., Pizer, E. S., Wu, L., & Ronnett, B. M. (2000). A binary architectural grading system for uterine endometrial endometrioid carcinoma has superior reproducibility compared with FIGO grading and identifies subsets of advance-stage tumors with favorable and unfavorable prognosis. The American journal of surgical pathology, 24(9), 1201–1208. https://doi.org/10.1097/00000478-200009000-00002
Mahdy, H., Casey, M. J., & Crotzer, D. (2022). Endometrial Cancer. In StatPearls. StatPearls Publishing.
OECD (2018), Test No. 451: Carcinogenicity Studies, OECD Guidelines for the Testing of Chemicals, Section 4, OECD Publishing, Paris, https://doi.org/10.1787/9789264071186-en.
Ottolina, J., Ferrandina, G., Gadducci, A., Scollo, P., Lorusso, D., Giorda, G., Breda, E., Savarese, A., Candiani, M., Zullo, F., & Mangili, G. (2015). Is the endometrial evaluation routinely required in patients with adult granulosa cell tumors of the ovary?. Gynecologic oncology, 136(2), 230–234. https://doi.org/10.1016/j.ygyno.2014.12.016
Papaioannou, S., & Tzafettas, J. (2010). Anovulation with or without PCO, hyperandrogenaemia and hyperinsulinaemia as promoters of endometrial and breast cancer. Best practice & research. Clinical obstetrics & gynaecology, 24(1), 19–27. https://doi.org/10.1016/j.bpobgyn.2008.11.010
Ryan, A. J., Susil, B., Jobling, T. W., & Oehler, M. K. (2005). Endometrial cancer. Cell and tissue research, 322(1), 53–61. https://doi.org/10.1007/s00441-005-1109-5
Setiawan VW, Yang HP, Pike MC, McCann SE, Yu H, Xiang YB, Wolk A, Wentzensen N, Weiss NS, Webb PM, van den Brandt PA, van de Vijver K, Thompson PJ; Australian National Endometrial Cancer Study Group, Strom BL, Spurdle AB, Soslow RA, Shu XO, Schairer C, Sacerdote C, Rohan TE, Robien K, Risch HA, Ricceri F, Rebbeck TR, Rastogi R, Prescott J, Polidoro S, Park Y, Olson SH, Moysich KB, Miller AB, McCullough ML, Matsuno RK, Magliocco AM, Lurie G, Lu L, Lissowska J, Liang X, Lacey JV Jr, Kolonel LN, Henderson BE, Hankinson SE, Håkansson N, Goodman MT, Gaudet MM, Garcia-Closas M, Friedenreich CM, Freudenheim JL, Doherty J, De Vivo I, Courneya KS, Cook LS, Chen C, Cerhan JR, Cai H, Brinton LA, Bernstein L, Anderson KE, Anton-Culver H, Schouten LJ, Horn-Ross PL. Type I and II endometrial cancers: have they different risk factors? (2013 ) J Clin Oncol. 31(20):2607-18. doi: 10.1200/JCO.2012.48.2596. Epub 2013 Jun 3. PMID: 23733771; PMCID: PMC3699726.
Smith, R. A., Cokkinides, V., von Eschenbach, A. C., Levin, B., Cohen, C., Runowicz, C. D., Sener, S., Saslow, D., Eyre, H. J., & American Cancer Society (2002). American Cancer Society guidelines for the early detection of cancer. CA: a cancer journal for clinicians, 52(1), 8–22. https://doi.org/10.3322/canjclin.52.1.8
Teefey, S. A., Stahl, J. A., Middleton, W. D., Huettner, P. C., Bernhard, L. M., Brown, J. J., Hildebolt, C. F., & Mutch, D. G. (1996). Local staging of endometrial carcinoma: comparison of transvaginal and intraoperative sonography and gross visual inspection. AJR. American journal of roentgenology, 166(3), 547–552. https://doi.org/10.2214/ajr.166.3.8623626
Widrich, T., Bradley, L. D., Mitchinson, A. R., & Collins, R. L. (1996). Comparison of saline infusion sonography with office hysteroscopy for the evaluation of the endometrium. American journal of obstetrics and gynecology, 174(4), 1327–1334. https://doi.org/10.1016/s0002-9378(96)70680-4
Yang, H. P., Cook, L. S., Weiderpass, E., Adami, H. O., Anderson, K. E., Cai, H., Cerhan, J. R., Clendenen, T. V., Felix, A. S., Friedenreich, C. M., Garcia-Closas, M., Goodman, M. T., Liang, X., Lissowska, J., Lu, L., Magliocco, A. M., McCann, S. E., Moysich, K. B., Olson, S. H., Petruzella, S., … Brinton, L. A. (2015). Infertility and incident endometrial cancer risk: a pooled analysis from the epidemiology of endometrial cancer consortium (E2C2). British journal of cancer, 112(5), 925–933. https://doi.org/10.1038/bjc.2015.24